GLI1-SUFU complex
Organism: Homo sapiens
Complex Portal accession: CPX-56
Also called: SUFU-GLI1 complex
Assembly: Heterodimer

Transcriptional modulator complex, the formation of which regulates the activity of GLI transcription factors. Role as a negative regulator of the hedgehog-signalling network and plays a fundamental role in the control of development, cell proliferation and differentiation.

Properties: GLI binding causes major conformational changes in SUFU, stabilizing SUFU in a "closed" state. The "open" conformation of SUFU is promoted by Hedgehog signalling, when it dissociates from GLI.

Gene Ontology: regulation of DNA-templated transcription (GO:0006355); GLI-SUFU complex (GO:1990788)

Components:
1. GLI1 (Transcription activator GLI1, UniProt P08151), 1 copy
2. SUFU (Suppressor of fused homolog, UniProt Q9UMX1), 1 copy

Reactome: R-HSA-5610605, R-HSA-5610531, R-HSA-5610612
PDB structures: 4KMD
Evidence: physical interaction evidence used in manual assertion (ECO:0000353); intact:EBI-10170014